MNXR159593: Metabolism (Formation/Degradation) of MetGlntyr

Reaction: L-glutamine (MNXM37) + L-methionine (MNXM738804) + L-tyrosine (MNXM76) = Met-Gln-Tyr (MNXM744795) + 2 H2O (WATER)
Mass and charge balanced.

The same reaction in each source database:
- BiGG METGLNTYRr (Metabolism (Formation/Degradation) of MetGlntyr): L-Glutamine + L-Methionine + L-Tyrosine = 2 H2O H2O + Methionyl-Glutaminyl-Tyrosine
- VMH METGLNTYRr: 2 Water + Methionyl-Glutaminyl-Tyrosine => L-glutamine + L-methionine + L-tyrosine
